Pathway figure: Scheme of copper and silver distribution in a mammalian cell
Paper: Silver Ions as a Tool for Understanding Different Aspects of Copper Metabolism. Ludmila V. Puchkova, et al. Nutrients. 2019 Jun;11(6):1364. PMC6627586, Figure 1
Candidate Homo sapiens genes, from OCR of the figure and alias matching: ATP7B, ATP7A, ATOX1, SOD1, SLC25A3, COX17

Caption: Scheme of copper and silver distribution in a mammalian cell. Copper is taken up via copper transporter 1 (CTR1), divalent metal transporter 1 (DMT1), or the putative transporter (all depicted as red circles). After being imported into the cell, the copper is transferred to chaperone antioxidant protein 1 (ATOX1), copper chaperone (CCS), and cytochrome-c-oxidase (COX17), which ferry it (black arrows) to both copper-transporting ATPase (ATP7A/B, blue) in the Golgi, to Cu, Zn-superoxide dismutase (SOD1, magenta) in the cytosol, and to cytochrome-c-oxidase (COX, green) in the mitochondria. Mitochondrial phosphate carrier protein (SLC25A3) transfers copper into the matrix. In the Golgi, ATP7A/B load Cu on newly synthesized cuproenzymes (orange circle), which transport it along the biosynthetic pathway (orange arrow). A significant increase in intracellular Cu induces the export of ATP7A/B (blue arrow) toward the post-Golgi compartments (TGN) and plasma membrane, where it drives the excretion of excessive Cu from the cell. Silver uses similar copper-transporting routes (solid black arrows). However, several copper-transporting pathways cannot be invaded by silver (dashed black arrows).
